MNXR144960: Glycine-cleavage complex

Reaction: CO2 + S Aminomethyldihydrolipoylprotein = glycine + Enzyme N6-(lipoyl)lysine
Not balanced or not checked.
Compounds:
- CO2 (MNXM13; chebi:16526), CO2, charge 0, SMILES O=C=O
- S Aminomethyldihydrolipoylprotein (MNXM740461; biggM:alpro), C9H19N2OS2*, charge 0, SMILES [*]NC(=O)CCCCC(S)CCSCN
- glycine (MNXM29; chebi:57305), C2H5NO2, charge 0, SMILES [NH3+]CC(=O)[O-]
- Enzyme N6-(lipoyl)lysine (MNXM741247; chebi:80218), C8H14NOS2*, charge 0, SMILES [*]NC(=O)CCCCC1CCSS1
EC numbers: 1.4.4.2 (glycine dehydrogenase (aminomethyl-transferring))

The same reaction in each source database:
- BiGG GCCa (Glycine-cleavage complex): CO2 CO2 + S Aminomethyldihydrolipoylprotein CH6NS2X = Glycine + H+ + Lipoylprotein S2X
- BiGG GCCam (Glycine cleavage complex lipoylprotein mitochondrial): S Aminomethyldihydrolipoylprotein CH6NS2X + CO2 CO2 = Glycine + H+ + Lipoylprotein S2X
- BiGG GLYDHD (Glycine dehydrogenase (decarboxylating)): S Aminomethyldihydrolipoylprotein CH6NS2X + CO2 CO2 = Glycine + Lipoylprotein S2X
